Acetylserotonin O-methyltransferase (ASMT, UniProt P46597)

Organism: Homo sapiens
EC: 2.1.1.4

Function:
Isoform 1 catalyzes the transfer of a methyl group onto N-acetylserotonin, producing melatonin (N-acetyl-5-methoxytryptamine). Isoform 2 and isoform 3 lack enzyme activity.

Reactions catalysed:
5-Hydroxyindoleacetic acid + S-Adenosylmethionine => 5-Methoxyindoleacetate + S-Adenosylhomocysteine
N-Acetylserotonin + S-Adenosylmethionine => Melatonin + S-Adenosylhomocysteine